A KEGG ortholog group

[Pathways]
- Plant-pathogen interaction (map04626)

Name of this ortholog: disease resistance protein
KEGG ortholog K13470
Symbol: CF4
